GMDS
Organism: Homo sapiens
Identifier: O60547
Protein name: GDP-mannose 4,6 dehydratase

Regulation collected from pathway and interaction resources:
1. FOXP3 (Forkhead box protein P3) regulates transcription of GMDS [HTRIdb; PMID 20554955]
2. Transcription factors without a cited paper, each regulates transcription of GMDS: MYC [ReMap, RegNetwork, TRED, DoRothEA confidence B]
3. Binding partners, no direction known: GMDS [HINT, HPRD, HuRI, IntAct; PMID 27434622, 30984471, 16189514, 25416956, 31515488, 32296183]; NTAQ1 [HuRI, IntAct; PMID 25416956, 32296183]

Intercellular roles and location: intracellular